Text mining of the figure suggests these Homo sapiens genes: PTEN, PIK3CA, PIK3CG, PIK3R3, PIK3R4, PIK3CB, PIK3CD, PIK3R5, PIK3R6, AKT2, AKT3, AKT1, BAX, BCL2

Caption: DEHP exposure affects primordial follicle assembly and cell apoptosis via PI3K/AKT signaling pathway.
Paper: Di (2-ethylhexyl) Phthalate Exposure Impairs the microRNAs Expression Profile During Primordial Follicle Assembly. Jiao-Na Zhang, et al. Front Endocrinol (Lausanne). 2019;10:877. PMC6923199, F7
Pathway figure: DEHP exposure affects primordial follicle assembly and cell apoptosis via PI3K/AKT signaling pathway
